Organism: Bos taurus
Type: enzyme
General function: Involved in hydrogen-exporting ATPase activity, phospho
Specific function: Catalytic subunit of the peripheral V1 complex of vacuolar ATPase (V-ATPase). V-ATPase is responsible for acidifying a variety of intracellular compartments in eukaryotic cells.

Associated metabolites
Hydrogen

Protein: ATP6V1G2 protein (gene ATP6V1G2, UniProt Q2NKS1, BMDBP01976)